Changes in glycolytic metabolites during myogenic progression
Dynamic shifts in metabolic demand during myogenic progression in porcine skeletal muscle stem cells. Doo Yeon Jung, et al. NPJ Sci Food. 2025;9(NA). PMC12215071, F8

a Energy production pathways were mapped after quantifying intracellular glycolytic metabolites in PSCs at each stage of proliferation and differentiation. A black-filled box over individual metabolites indicates that they are abundant at the corresponding growth stage. b The NAD/NADH ratio of PSCs at each stage of proliferation and differentiation
